A drug

## Properties
- Formula: C6560H10154N1706O2106S46
- Exact mass: 147998.7051
- Mol weight: 148090.05
- Type: Peptide Monoclonal antibody
- Sequence: (Heavy chain) QVQLQESGPG LVKPSDTLSL TCAVSGNSIT SDYAWNWIRQ PPGKGLEWIG YISYSGSTTY NPSLKSRVTM SRDTSKNQFS LKLSSVTAVD TAVYYCATGY YYGSGFWGQG TLVTVSSAST KGPSVFPLAP SSKSTSGGTA ALGCLVKDYF PEPVTVSWNS GALTSGVHTF PAVLQSSGLY SLSSVVTVPS SSLGTQTYIC NVNHKPSNTK VDKKVEPKSC DKTHTCPPCP APELLGGPSV FLFPPKPKDT LMISRTPEVT CVVVDVSHED PEVKFNWYVD GVEVHNAKTK PREEQYNSTY RVVSVLTVLH QDWLNGKEYK CKVSNKALPA PIEKTISKAK GQPREPQVYT LPPSREEMTK NQVSLTCLVK GFYPSDIAVE WESNGQPENN YKTTPPVLDS DGSFFLYSKL TVDKSRWQQG NVFSCSVMHE ALHNHYTQKS LSLSPGK (Light chain) DIVLTQSPDS LAVSLGERAT INCKASESVE YFGTSLMHWY QQKPGQPPKL LIYAASNRES GVPDRFSGSG SGTDFTLTIS SLQAEDVAVY YCQQTRKVPY TFGQGTKLEI KRTVAAPSVF IFPPSDEQLK SGTASVVCLL NNFYPREAKV QWKVDNALQS GNSQESVTEQ DSKDSTYSLS STLTLSKADY EKHKVYACEV THQGLSSPVT KSFNRGEC (Disulfide bridge: H22-H6, H144-H200, H220-L218, H226-H'226, H229-H'229, H261-H321, H367-H425, H'22-H'96, H'144-H'200, H'220-L'218, H'261-H'321, H'261-H'321, H'367-H'425, L23-L92, L138-L198, L'23-L'92, L'138-L'198)

## Efficacy
- Antineoplastic, Anti-kallikrein 2 antibody

## Targets
- KLK2

## Pathways of the targets
- Renin-angiotensin system (hsa04614)
- Endocrine and other factor-regulated calcium reabsorption (hsa04961)

The drug described above: Alpitatug (USAN/INN)
KEGG drug D13137

## Comment
- Treatment of prostate cancer

## Cross-references
- CAS: 2921676-05-1
